A compound

Properties:
  Formula: C9H10O4
  Exact mass: 182.0579
  Mol weight: 182.17

Reactions:
  this compound + NAD+ <=> 3-(4-Hydroxyphenyl)pyruvate + NADH + H+ (R03337, EC 1.1.1.110, 1.1.1.237)
  this compound + NADP+ <=> 3-(4-Hydroxyphenyl)pyruvate + NADPH + H+ (R03339, EC 1.1.1.237)
  this compound <=> 4-Coumarate + H2O (R08766, EC 4.2.1.-)
  p-Coumaroyl-CoA + this compound <=> 4-Coumarate + (R)-3-(4-Hydroxyphenyl)lactoyl-CoA (R12492, EC 2.8.3.17)

Pathways:
  Ubiquinone and other terpenoid-quinone biosynthesis (map00130)
  Tyrosine metabolism (map00350)
  Metabolic pathways (map01100)
  Biosynthesis of secondary metabolites (map01110)

This compound is (R)-3-(4-Hydroxyphenyl)lactate.
KEGG compound C03964

Cross-references:
  PubChem: 6685
  ChEBI: 10980 16003
  PDB-CCD: 34H[PDBj]
  NIKKAJI: J70.494F
